Pathway figure: P53 and BRCA regulation of DNA repair represents a central component of altered cellular function in serous ovarian cancer
Paper: The Molecular Fingerprint of High Grade Serous Ovarian Cancer Reflects Its Fallopian Tube Origin. Mirjana Kessler, et al. Int J Mol Sci. 2013 Apr;14(4):6571-6596. PMC3645655, Figure 3
Possible Homo sapiens genes, matched automatically to the figure's text: PTEN, MYC, RAD51, ATM, ATR, BRCA2, BRCA1, CCNE1, AMT, RB1, MECOM, NF1, SPARCL1, CSMD3, RAB25, PAX8, WWOX, ID4, FAT3

Caption: P53 and BRCA regulation of DNA repair represents a central component of altered cellular function in serous ovarian cancer. (A) BRCA proteins are activated in response to genotoxic stress via the ATM/ATR pathway and required for homologous recombination, while p53 protects cells from defective BRCA1 function by triggering cell cycle arrest and apoptosis. A combination of p53 and BRCA mutations, seen frequently in BRCA mutation carriers, thus allows several mechanisms to drive cell fate towards malignant transformation, e.g., myc overexpression or akt kinase signaling; (B) The most prominent genomic changes found in serous ovarian cancer patients ( The Cancer Genome Atlas TCGA study []). Their function was altered by different genetic molecular mechanism: somatic mutations, changes in copy number and expression level by methylation.
